# C1x-C8x:*-*:C1z+C5x-C8y+C8y; C1y-C8y:*-*:C1z+C5x+C8y-C8y+C5x+C8y; C1z-C8y:O1a-*:C1x+C1x+C1y-C1x+C8x+C8y; C5x-C8y:*-*:C1x+C8y+O5x-C8x+C8y+O1a; C8x-C5x:*-O5x:C8y+C8y-C8y+C8y; C8y-C5x:*-*:C8y+C8y+O1a-C8y+C8y+O5x
KEGG reaction class RC02514 (atom-type changes at the reaction centre, the different atoms and the matched atoms)

Substrate-product pairs
  Rabelomycin / UWM6

Reactions
  UWM6 <=> Rabelomycin (R09341)

Pathways
  Biosynthesis of type II polyketide products (rn01057)
  Biosynthesis of secondary metabolites (rn01110)

Orthologs
  bifunctional hydroxylase/dehydrase (K15928)
